MNXR129680: N-acylneuraminate-9-phosphatase

Reaction: lyxose + phosphate = D-ribulose 5-phosphate + H2O
Mass and charge balanced.
Compounds:
- lyxose (MNXM1371694; metacycM:Lyxose), C5H10O5, charge 0, SMILES O=C(CO)C(O)C(O)CO
- phosphate (MNXM9; chebi:43474), HO4P, charge -2, SMILES [H]OP(=O)([O-])[O-]
- D-ribulose 5-phosphate (MNXM145; chebi:58121), C5H9O8P, charge -2, SMILES O=C(CO)[C@H](O)[C@H](O)COP(=O)([O-])[O-]
- H2O (WATER; mnx:WATER), H2O, charge 0, SMILES [H]O[H]
EC numbers: 3.1.3.29 (N-acylneuraminate-9-phosphatase)

The same reaction in each source database:
- SABIO-RK 10394: H2O + Ribulose 5-phosphate = Phosphate + Ribulose
